RHEA:69524: D-sorbitol + O2 = D-glucose + H2O2

Participants:
- D-sorbitol [D-glucitol]: CHEBI:17924; formula C6H14O6, charge 0; SMILES OC[C@@H](O)[C@@H](O)[C@H](O)[C@@H](O)CO
- O2 [dioxygen]: CHEBI:15379; formula O2, charge 0; SMILES O=O
- D-glucose [D-glucopyranose]: CHEBI:4167; formula C6H12O6, charge 0; SMILES OC[C@H]1OC(O)[C@H](O)[C@@H](O)[C@@H]1O
- H2O2 [hydrogen peroxide]: CHEBI:16240; formula H2O2, charge 0; SMILES OO
Reaction SMILES (left to right): OC[C@@H](O)[C@@H](O)[C@H](O)[C@@H](O)CO.O=O>>OC[C@H]1OC(O)[C@H](O)[C@@H](O)[C@@H]1O.[H]OO[H]
Status: approved, chemically balanced.

Enzymes curated in Swiss-Prot (2 proteins, 2 organisms):
- Streptomyces sp. (strain IKD472 / FERM P-14339): xyoA, Alditol oxidase (Q9KX73; experimental; PMID:16232758)
- Streptomyces coelicolor (strain ATCC BAA-471 / A3(2) / M145): xyoA, Alditol oxidase (Q9ZBU1; curator inference; PMID:17517896)

Literature: PMID:16232758
